MNXR145641: glycogen phosphorylase

Reaction: maltoheptaose (MNXM1092276) + phosphate (MNXM9) = D-glucopyranose 1-phosphate (MNXM1364212) + maltohexaose (MNXM728029)
Mass and charge balanced.
EC numbers: 2.4.1.1 (glycogen phosphorylase)

The same reaction in each source database:
- SABIO-RK 10132: Maltohexaose + Glucose 1-phosphate = Phosphate + Maltoheptaose
